MNXR102033: 5'-nucleotidase (dCMP)

Reaction: dCMP (MNXM266) + H2O (WATER) = 2'-deoxycytidine (MNXM704) + phosphate (MNXM9)
Mass and charge balanced.
Compounds:
- dCMP (MNXM266; chebi:57566), C9H12N3O7P, charge -2, SMILES NC1=NC(=O)N([C@H]2C[C@H](O)[C@@H](COP(=O)([O-])[O-])O2)C=C1
- H2O (WATER; mnx:WATER), H2O, charge 0, SMILES [H]O[H]
- 2'-deoxycytidine (MNXM704; chebi:15698), C9H13N3O4, charge 0, SMILES NC1=NC(=O)N([C@H]2C[C@H](O)[C@@H](CO)O2)C=C1
- phosphate (MNXM9; chebi:43474), HO4P, charge -2, SMILES [H]OP(=O)([O-])[O-]
EC numbers: 3.1.3.-; 3.1.3.2 (acid phosphatase); 3.1.3.5 (5'-nucleotidase); 3.1.3.89 (5'-deoxynucleotidase)

The same reaction in each source database:
- BiGG NTD3 (5'-nucleotidase (dCMP)): Deoxycytidine + Phosphate = DCMP C9H12N3O7P + H2O H2O
- BiGG NTD3l (5'-nucleotidase (dCMP), lysosomal): Deoxycytidine + Phosphate = DCMP C9H12N3O7P + H2O H2O
- BiGG NTD3pp (5'-nucleotidase (dCMP)): Deoxycytidine + Phosphate = DCMP C9H12N3O7P + H2O H2O
- KEGG R01664 (2'-deoxycytidine 5'-monophosphate phosphohydrolase): dCMP + H2O <=> Deoxycytidine + Orthophosphate
- MetaCyc RXN0-5292: dCMP + H2O => 2'-deoxycytidine + phosphate
- Rhea 29363: dCMP + H2O = 2'-deoxycytidine + phosphate
- SABIO-RK 480: H2O + dCMP = Phosphate + 2'-Deoxycytidine
- ModelSEED rxn01218 (2'-Deoxycytidine 5'-monophosphate phosphohydrolase; 5'-nucleotidase (dCMP); R01664; dcmp nucleotidase): H2O + dCMP = Phosphate + Deoxycytidine
- ModelSEED rxn29952 (5'-nucleotidase (dCMP); 2'-Deoxycytidine 5'-monophosphate phosphohydrolase; NTD3pp; dcmp nucleotidase): H2O + dCMP = Phosphate + Deoxycytidine
- VMH NTD3: Water + dCMP => hydrogenphosphate + Deoxycytidine
- VMH NTD3l: Water + dCMP => hydrogenphosphate + Deoxycytidine
